Methionine metabolism in an organism that the file does not name
Subsystem of OptFlux repository model iWV1314, a genome-scale metabolic model of an organism that the file does not name. It holds 28 reactions and 24 genes.

reaction | equation | compartment | EC | gene rule | PMID
r859: Homoserine O-acetyltransferase | L-homoserine_C4H9NO3 + acetyl-CoA_C23H38N7O17P3S <=> coenzyme A_C21H36N7O16P3S + O-acetyl-L-homoserine_C6H11NO4 | cytosol | 2.3.1.31 | AO090120000210 | -
r858: Homoserine O-acetyltransferase | L-homoserine_C4H9NO3 + acetyl-CoA_C23H38N7O17P3S <=> coenzyme A_C21H36N7O16P3S + O-acetyl-L-homoserine_C6H11NO4 | cytosol | 2.3.1.31 | AO090005001181 | -
r860: Homoserine O-acetyltransferase | L-homoserine_C4H9NO3 + acetyl-CoA_C23H38N7O17P3S <=> coenzyme A_C21H36N7O16P3S + O-acetyl-L-homoserine_C6H11NO4 | cytosol | 2.3.1.31 | AO090701000235 | -
r864: O-acetylhomoserine (thiol)-lyase | H2S_H2S + O-acetyl-L-homoserine_C6H11NO4 => L-homocysteine_C4H9NO2S + acetate_C2H4O2 | cytosol | 2.5.1.49 | AO090102000630 | -
r851: 5-methyltetrahydropteroyltriglutamate - homocysteine S-methyltransferase | 5-methyltetrahydropteroyltri-L-glutamate_C30H39N9O12 + L-homocysteine_C4H9NO2S => L-methionine_C5H11NO2S + tetrahydropteroyltri-L-glutamate_C29H37N9O12 | cytosol | 2.1.1.14 | AO090023000837 | -
r856: S-adenosylmethionine synthetase | L-methionine_C5H11NO2S + ATP_C10H16N5O13P3 => phosphate_H3O4P + diphosphate_H4O7P2 + S-adenosyl-L-methionine_C15H22N6O5S | cytosol | 2.5.1.6 | AO090701000299 | -
r871: S-methyl-5-thioadenosine phosphorylase | phosphate_H3O4P + 5'-S-methyl-5'-thioadenosine_C11H15N5O3S => S-methyl-5-thio-D-ribose 1-phosphate_C6H13O7PS + adenine_C5H5N5 | cytosol | 2.4.2.28 | AO090001000546 | -
r867: Diphthine synthase | 2-(3-amino-3-carboxypropyl)-L-histidine_C10H16N4O4 + S-adenosyl-L-methionine_C15H22N6O5S => 2-[3-carboxy-3-(methylammonio)propyl]-L-histidine_C11H18N4O4 + S-adenosyl-L-homocysteine_C14H20N6O5S | cytosol | 2.1.1.98 | AO090012000475 | -
r857: Adenosylhomocysteinase | S-adenosyl-L-homocysteine_C14H20N6O5S => L-homocysteine_C4H9NO2S + adenosine_C10H13N5O4 | cytosol | 3.3.1.1 | AO090038000417 | -
r854: 5-methyltetrahydropteroyltriglutamate - homocysteine S-methyltransferase | L-homocysteine_C4H9NO2S + 5-methyltetrahydrofolate_C20H25N7O6 => tetrahydrofolate_C19H23N7O6 + L-methionine_C5H11NO2S | cytosol | 2.1.1.13 | AO090023000837 | -
r855: S-adenosylmethionine synthetase | L-methionine_C5H11NO2S + ATP_C10H16N5O13P3 => phosphate_H3O4P + diphosphate_H4O7P2 + S-adenosyl-L-methionine_C15H22N6O5S | cytosol | 2.5.1.6 | AO090038000357 | -
r870: Homocysteine S-methyltransferase | L-homocysteine_C4H9NO2S + S-adenosyl-L-methionine_C15H22N6O5S => L-methionine_C5H11NO2S + S-adenosyl-L-homocysteine_C14H20N6O5S | cytosol | 2.1.1.10 | AO090010000103 | -
r872: Methionyl-tRNA synthetase | transfer RNA + L-methionine_C5H11NO2S + ATP_C10H16N5O13P3 => AMP_C10H14N5O7P + L-methionyl-tRNA(Met) + diphosphate_H4O7P2 | cytosol | 6.1.1.10 | AO090023000789 | -
r853: 5-methyltetrahydropteroyltriglutamate - homocysteine S-methyltransferase | L-homocysteine_C4H9NO2S + 5-methyltetrahydrofolate_C20H25N7O6 => tetrahydrofolate_C19H23N7O6 + L-methionine_C5H11NO2S | cytosol | 2.1.1.13 | AO090003000768 | -
r852: 5-methyltetrahydropteroyltriglutamate - homocysteine S-methyltransferase | 5-methyltetrahydropteroyltri-L-glutamate_C30H39N9O12 + L-homocysteine_C4H9NO2S => L-methionine_C5H11NO2S + tetrahydropteroyltri-L-glutamate_C29H37N9O12 | cytosol | 2.1.1.14 | AO090003000768 | -
r863: Cysteine synthase | H2S_H2S + O-acetyl-L-serine_C5H9NO4 => L-cysteine_C3H7NO2S + acetate_C2H4O2 | cytosol | 2.5.1.47 | AO090011000336 | -
r846: Cystathionine gamma-synthase | O-phospho-L-homoserine_C4H10NO6P + L-cysteine_C3H7NO2S => succinate_C4H6O4 + L-cystathionine_C7H14N2O4S | cytosol | 2.5.1.48 | AO090003001113 | -
r849: cystathionine beta-lyase | H2O_H2O + L-cystathionine_C7H14N2O4S => pyruvate_C3H4O3 + L-homocysteine_C4H9NO2S + NH3_H3N | cytosol | 4.4.1.8 | AO090023000150 | -
r848: cystathionine beta-lyase | H2O_H2O + L-cystathionine_C7H14N2O4S => pyruvate_C3H4O3 + L-homocysteine_C4H9NO2S + NH3_H3N | cytosol | 4.4.1.8 | AO090012000886 | -
r847: cystathionine beta-lyase | H2O_H2O + L-cystathionine_C7H14N2O4S => pyruvate_C3H4O3 + L-homocysteine_C4H9NO2S + NH3_H3N | cytosol | 4.4.1.8 | AO090038000528 | -
r850: cystathionine beta-lyase | H2O_H2O + L-cystathionine_C7H14N2O4S => pyruvate_C3H4O3 + L-homocysteine_C4H9NO2S + NH3_H3N | cytosol | 4.4.1.8 | AO090120000144 | -
r869: Cystathionine gamma-lyase | L-cystathionine_C7H14N2O4S => NH3_H3N + L-cysteine_C3H7NO2S + 2-oxobutanoate_C4H6O3 | cytosol | 4.4.1.1 | AO090011000323 | -
r845: Cystathionine gamma-synthase | O-phospho-L-homoserine_C4H10NO6P + L-cysteine_C3H7NO2S => succinate_C4H6O4 + L-cystathionine_C7H14N2O4S | cytosol | 2.5.1.48 | AO090020000019 | -
r868: Cystathionine gamma-lyase | L-cystathionine_C7H14N2O4S => NH3_H3N + L-cysteine_C3H7NO2S + 2-oxobutanoate_C4H6O3 | cytosol | 4.4.1.1 | AO090103000051 | -
r865: Cystathionine gamma-synthase | O-succinyl-L-homoserine_C8H13NO6 + L-cysteine_C3H7NO2S => succinate_C4H6O4 + L-cystathionine_C7H14N2O4S | cytosol | 2.5.1.48 | AO090020000019 | -
r866: Cystathionine gamma-synthase | O-succinyl-L-homoserine_C8H13NO6 + L-cysteine_C3H7NO2S => succinate_C4H6O4 + L-cystathionine_C7H14N2O4S | cytosol | 2.5.1.48 | AO090003001113 | -
r862: Cysteine synthase | O-acetyl-L-serine_C5H9NO4 + H2S_H2S => L-cysteine_C3H7NO2S + acetate_C2H4O2 | mitochondria | 2.5.1.47 | AO090102000276 | -
r861: Cysteine synthase | O-acetyl-L-serine_C5H9NO4 + H2S_H2S => L-cysteine_C3H7NO2S + acetate_C2H4O2 | mitochondria | 2.5.1.47 | AO090005000626 | -

Genes: AO090023000150, AO090003001113, AO090020000019, AO090012000886, AO090038000528, AO090120000144, AO090023000837, AO090120000210, AO090005001181, AO090038000417, AO090701000299, AO090038000357, AO090003000768, AO090011000336, AO090102000630, AO090011000323, AO090012000475, AO090103000051, AO090102000276, AO090005000626, AO090701000235, AO090001000546, AO090010000103, AO090023000789